Regulated entity: RARG
Type: protein
Organism: Homo sapiens
Identifier: P13631
Protein name: Retinoic acid receptor gamma

Curated causal relations that act on it:
- POU5F1 (POU domain, class 5, transcription factor 1) up-regulates the quantity of RARG (indirect).
  Evidence (PMID 27499297): OCT4 positively controls the level of RARgamma
- RXRA (Retinoic acid receptor RXR-alpha) up-regulates RARG by binding.
  Evidence (PMID 1310351; Homo sapiens): Here we report that the transcriptional activity of rar and rxr can be reciprocally modulated by direct interactions between the two proteins
- RXRB (Retinoic acid receptor RXR-beta) up-regulates RARG by binding.
  Evidence (PMID 1310351; Homo sapiens): Here we report that the transcriptional activity of rar and rxr can be reciprocally modulated by direct interactions between the two proteins.
- THR (protein family: THRA, THRB) up-regulates the activity of RARG by binding.
  Evidence (PMID 15650024; Homo sapiens; inferred from family member): We report that the retinoic acid receptors (rars), a distinct class of nuclear receptors, are also efficient heterodimer partners for trs.
- THR (protein family: THRA, THRB) up-regulates RARG by binding.
  Evidence (PMID 15650024; Homo sapiens; inferred from family member): We report that the retinoic acid receptors (rars), a distinct class of nuclear receptors, are also efficient heterodimer partners for trs.
- THRA (Thyroid hormone receptor alpha) up-regulates RARG by binding.
  Evidence (PMID 15650024; Homo sapiens): We report that the retinoic acid receptors (rars), a distinct class of nuclear receptors, are also efficient heterodimer partners for trs.
- 4-{[(5,5,8,8-tetramethyl-5,6,7,8-tetrahydronaphthalen-2-yl)carbonyl]amino}benzoic acid (chemical) up-regulates the activity of RARG by chemical activation.
  Evidence (PMID 19058965; Chlorocebus aethiops, COS-7 cell): Tazarotene and its analogue 8 are RAR-β,γ selective acetylenic retinoids, whereas analogue 9 is very active on the three subtypes.
- 9-cis-retinoic acid (chemical) up-regulates the activity of RARG by chemical activation.
  Evidence (PMID 18321241; Homo sapiens): Alitretinoin (9-cis-retinoic acid) is a unique panagonist retinoid, capable of binding to all six known retinoid receptors (RAR-alpha, -beta, -gamma, and RXR-alpha, -beta, -gamma).
- adapalene (chemical) up-regulates the activity of RARG by chemical activation.
  Evidence (PMID 30836068; Homo sapiens): Adapalene, the third-generation synthetic retinoid,selectively bound to specific RAR, thus activating genes responsible forcellular differentiation. It showed greatest affinity for subtypes RARβ in dermal fibroblasts (Kd value 34 nM) and RARγ in the epidermis (Kdvalue 130 nM)
- all-trans-retinoic acid (small molecule) up-regulates the activity of RARG by chemical activation.
  Evidence (PMID 19058965; Chlorocebus aethiops, COS-7 cell): Tazarotene and its analogue 8 are RAR-β,γ selective acetylenic retinoids, whereas analogue 9 is very active on the three subtypes.
  Evidence (PMID 17132853; Homo sapiens): The physiological effects of retinoic acids (RAs) are mediated by members of two families of nuclear receptors, the retinoic acid receptors (RARs) and the retinoid X receptors (RXRs), which are encoded by three distinct human genes, RXRalpha, RXRbeta, and RXRgamma.
- tazarotene (chemical) up-regulates the activity of RARG by chemical activation.
  Evidence (PMID 19058965; Chlorocebus aethiops): Tazarotene and its analogue 8 are RAR-β,γ selective acetylenic retinoids, whereas analogue 9 is very active on the three subtypes.
- AKT1 (RAC-alpha serine/threonine-protein kinase) up-regulates the activity of RARG by phosphorylation at Ser371 (YARRRRPsQPYMFPR).
  Evidence (PMID 31740618; Homo sapiens, MCF-7 cell): S379 of RARγ is indispensable for the CLDN6-triggered cellular events. The most important finding of the present study is that the CLDN6/SFK/PI3K/AKT signaling controls the RARγ and ERα activities (Fig. 6).
- CAK complex (complex: CDK7, CCNH, MNAT1) up-regulates the activity of RARG by phosphorylation at Ser77 (SEEMVPSsPSPPPPP), Ser79 (EMVPSSPsPPPPPRV).
  Evidence (PMID 10748061; Chlorocebus aethiops, COS-7 cell): Retinoic acid receptor gamma (RARgamma) is phosphorylated in COS-1 cells at two conserved serine residues located in the N-terminal region (serines 77 and 79 in RARgamma1 and serines 66 and 68 in RARgamma2) that contains the activation function AF-1. These serines are phosphorylated in vitro by cdk7, a cyclin-dependent kinase associated to cyclin H and MAT1 in the CAK complex (cdk7.cyclin H. MAT1), that is found either free or as a component of the transcription/DNA repair factor TFIIH.
- CDK7 (Cyclin-dependent kinase 7) up-regulates the activity of RARG by phosphorylation at Ser79 (EMVPSSPsPPPPPRV), Ser77 (SEEMVPSsPSPPPPP).
  Evidence (PMID 10748061; Chlorocebus aethiops, COS-1 cell): That phosphorylation of serines 77 and 79 by cdk7 could be responsible for efficient transcription was further supported by the observation that overexpressed cdk7 significantly enhanced transcription by hRARγ1WT but not by hRARγ1S77A/S79A (Fig. 9 B).
  Evidence (PMID 10748061; Chlorocebus aethiops): RARg Is Phosphorylated by cdk7 in Its B and F Regions   Mutation into alanine of Ser-77 and Ser-79 located in the A/B region reduced the transcriptional activity of hRARg1 (Fig. 9A), confirming that these phosphorylation sites are required for optimal transcription.
- F2RL1 (Proteinase-activated receptor 2) represses the expression of RARG by transcriptional regulation (indirect).
  Evidence (PMID 21072196; Homo sapiens, HEK-293 cell): PAR-2 activation up-regulated four genes more than 5 fold (DUSP6, WWOX, AREG, SERPINB2) and down-regulated another six genes more than 3 fold (TXNIP, RARG, ITGB4, CTSD, MSC and TM4SF15).